Organism: Homo sapiens

Regulation collected from pathway and interaction resources:
1. ATM (Serine-protein kinase ATM) acts on [this gene product] [SPIKE; PMID 17525332]

Intercellular roles and location: intracellular, transmembrane, transmembrane predicted

Target: CARD19
Identifier: Q96LW7
Protein name: Caspase recruitment domain-containing protein 19